histidine transaminase
EC 2.6.1.38
Class: Transferases > Transferring nitrogenous groups > Transaminases
Systematic name: L-histidine:2-oxoglutarate aminotransferase
Also called: histidine aminotransferase; histidine-2-oxoglutarate aminotransferase

## Reaction
L-histidine + 2-oxoglutarate = (imidazol-5-yl)pyruvate + L-glutamate

## Reactions in KEGG
L-Histidine + 2-Oxoglutarate <=> Imidazol-5-yl-pyruvate + L-Glutamate (R01161)

## Substrates
L-histidine; 2-oxoglutarate

## Products
(imidazol-5-yl)pyruvate; L-glutamate

## Pathways
Histidine metabolism (map00340)
Metabolic pathways (map01100)

## History
EC 2.6.1.38 created 1972

## References
Coote JG and Hassall H. The role of imidazol-5-yl-lactate-nicotinamide-adenine dinucleotide phosphate oxidoreductase and histidine-2-oxoglutarate aminotransferase in the degradation of imidazol-5-yl-lactate by Pseudomonas acidovorans. Biochem J 111:237-9 (1969) PMID:4303364
Wickremasinghe R et al. Degradation de la L-histidine chez Escherichia coli B: formation de l'acide imidazolepyruvique par une histidine-transaminase. CR Soc Biol 161:1891-1896 (1967)
